Organism: Mus musculus

Receptors in cell-cell communication lists:
1. Mertk (Tyrosine-protein kinase Mer): listed by Baccin 2020, Cain 2020, LIANA mouse consensus, NicheNet v1, OmniPath ligrecextra, Skelly 2018; ecm ligand; curators' verdict: not expressed; PMID 7541556
2. Egfr (Epidermal growth factor receptor): listed by Cain 2020, CellTalkDB, LIANA mouse consensus, OmniPath ligrecextra, Skelly 2018; PMID 22577141
3. Chrna7 (Neuronal acetylcholine receptor subunit alpha-7): listed by ConnectomeDB2025, LIANA mouse consensus; PMID 22577141
4. Zp3r (Zona pellucida sperm-binding protein 3 receptor): listed by CellTalkDB, ConnectomeDB2025; PMID 8188752, 2009326
5. Olfr166: listed by NicheNet v1; predicted
6. Pcdh17: listed by NicheNet v1; predicted
7. Zp2 (Zona pellucida sperm-binding protein 2): listed by NicheNet v1; predicted

Ligand: Zp3
Protein name: Zona pellucida sperm-binding protein 3